CALML3-AS1 (Homo sapiens): relations recorded in Comparative Toxicogenomics Database

CALML3-AS1 is affected by 17beta-estradiol [PMID 31614463]; Lactic Acid [PMID 30851411]; butanal [PMID 26079696].